DUMP biosynthesis in Blochmanniella floridana

Class: Pyrimidine metabolism

Sub-pathway: dUMP from dCTP (dUTP route)
Step 2 of 2: Deoxyuridine 5'-triphosphate nucleotidohydrolase, gene dut (Bfl613), UniProt Q7VRK0, EC 3.6.1.23
  dUTP + H2O = dUMP + diphosphate + H(+) [RHEA:10248]
  Cofactors: Mg(2+)
  Evidence for the pathway: by sequence model
